Organism: Homo sapiens
Source: kinase.com, subfamily

Members (4):
- MAP4K1, MAP4K2, MAP4K3, MAP4K5

Category: KHS